Regulon: SufR regulon
Organism: Thermosynechococcus elongatus BP-1
Source: RegPrecise 3
Regulator type: Transcription factor
Regulation mode: repressor
Size: 2 genes in 2 operons
Method: comparative genomics reconstruction; positions are relative to the first gene's start codon
Biological process: Iron-sulfur cluster biogenesis
Effector: Iron-sulfur cluster redox state
Regulator family: [Other]
Regulator locus tag: tlr0491
Regulog: SufR - Cyanobacteria

Regulated operons:
- sufB. Sites: TAAAACAACCGTTTTGTTGCTAAA at -116 (score 5.5); TAAAGCAACCATCTCGTTGCTTAA at -78 (score 5.2). Genes: sufB: Iron-sulfur assembly protein.
- sufR. Sites: TTAAGCAACGAGATGGTTGCTTTA at -78 (score 5.7); TTTAGCAACAAAACGGTTGTTTTA at -40 (score 5.9). Genes: sufR (tlr0491): Iron-sulfur cluster biogenesis regulator SufR in Cyanobacteria.
